Bitter tincture (JP19)
KEGG drug D04389

Efficacy:
* Stomachic, Pharmaceutic aid (flavor)

Classification:
* Therapeutic category of drugs in Japan > 2  Agents affecting individual organs > 23  Digestive organ agents > 233  Stomachics and digestives > 2333  Bitter agents
* Drugs listed in the Japanese Pharmacopoeia > Crude drugs

Comment:
* contains: Bitter orange peel, Powdered swertia herb, Powdered zanthoxylum fruit
* Therapeutic category: 2333
* Product: D04389<JP>

Cross-references:
* PubChem: 17398086
